SynGO synapse annotation of Sema4c
GO-CAM causal activity model. Organism: Mus musculus.
Rationale: "In parallel, we analyzed the effects of Sema4C exposure on dendritic protrusions and observed that Sema4C treatment led to a significant rise in the density of spines in hippocampal neurons (Fig. 6e, f). Pre-incubation with the ROCK inhibitor Y-27632 abolished the Sema4C-mediated increase in spine density (Fig. 6e, f).". Experimental description: Results, Figure 6 legend: "Function of Sema4C in fear and fear memory on dendritic structural remodeling ex vivo. a ELISA-based analysis of RhoA activation in cultured mouse hippocampal neurons upon exposure to Sema4C (150 nM for 15 min);"

Annotated activities:
1. activity of Sema4c [PMID 31444474]
   part of: regulation of postsynapse assembly (occurs in glutamatergic synapse (part of hippocampal formation)) [PMID 31444474]

Gene products: Sema4c